MNXR144869: Lipid composition reaction (B. subtilis)

Reaction: Lipid composition of B. subtilis = 0.011518759 Phosphatidylglycerol ditetradecanoyl + 0.080483763 Dianteisoheptadecanoylphosphatidylglycerol + 0.157167689 Dianteisopentadecanoylphosphatidylglycerol + 0.034238949 Diisoheptadecanoylphosphatidylglycerol + 0.021707574 Diisohexadecanoylphosphatidylglycerol + 0.092752382 Diisopentadecanoylphosphatidylglycerol + 0.005509762 Diisotetradecanoylphosphatidylglycerol + 0.002077783 Anteisoheptadecanoylcardiolipin (B. subtilis) + 0.004080781 Anteisopentadecanoylcardiolipin (B. subtilis) + 0.050832914 Diglucosyl-1,2 dianteisoheptadecanoylglycerol + 0.097785144 Diglucosyl-1,2 dianteisopentadecanoylglycerol + 0.021626727 Diglucosyl-1,2 diisoheptadecanoylglycerol + 0.013612711 Diglucosyl-1,2 diisohexadecanoylglycerol + 0.057704958 Diglucosyl-1,2 diisopentadecanoylglycerol + 0.003399641 Diglucosyl-1,2 diisotetradecanoylglycerol + 0.007108523 Diglucosyl-1,2 dimyristoylglycerol + 0.029246611 Diglucosyl-1,2 dipalmitoylglycerol + 0.010083714 Diglucosyl-1,2 distearoylglycerol + 0.00088427 Isoheptadecanoylcardiolipin (B. subtilis) + 0.000562093 Isohexadecanoylcardiolipin (B. subtilis) + 0.002409258 Isopentadecanoylcardiolipin (B. subtilis) + 0.000299945 Myristoylcardiolipin (B. subtilis) + 0.001208065 Palmitoylcardiolipin (B. subtilis) + 0.000408685 Stearoylcardiolipin (B. subtilis) + 0.046649052 Phosphatidylglycerol dihexadecanoyl + 0.015858252 Phosphatidylglycerol dioctadecanoyl + 0.039029168 Monoglucosyl-1,2 dianteisoheptadecanoylglycerol + 0.076158417 Monoglucosyl-1,2 dianteisopentadecanoylglycerol + 0.016606092 Monoglucosyl-1,2 diisoheptadecanoylglycerol + 0.010526355 Monoglucosyl-1,2 diisohexadecanoylglycerol + 0.044951253 Monoglucosyl-1,2 diisopentadecanoylglycerol + 0.00266797 Monoglucosyl-1,2 diisotetradecanoylglycerol + 0.005578483 Monoglucosyl-1,2 dimyristoylglycerol + 0.02261711 Monoglucosyl-1,2 dipalmitoylglycerol + 0.007694668 Monoglucosyl-1,2 distearoylglycerol + 0.00997457 Anteisoheptadecanoyllysylphophatidylglycerol + 0.019247787 Anteisopentadecanoyllysylphophatidylglycerol + 0.004244498 Isoheptadecanoyllysylphophatidylglycerol + 0.002676055 Isohexadecanoyllysylphophatidylglycerol + 0.011361106 Isopentadecanoyllysylphophatidylglycerol + 0.000670226 Isotetradecanoyllysylphophatidylglycerol + 0.001401493 Myristoyllysylphophatidylglycerol + 0.005750284 Palmitoyllysylphophatidylglycerol + 0.001976117 Stearoyllysylphophatidylglycerol + 0.030722079 Triglucosyl-1,2 dianteisoheptadecanoylglycerol + 0.058553858 Triglucosyl-1,2 dianteisopentadecanoylglycerol + 0.013073053 Triglucosyl-1,2 diisoheptadecanoylglycerol + 0.008191881 Triglucosyl-1,2 diisohexadecanoylglycerol + 0.034562339 Triglucosyl-1,2 diisopentadecanoylglycerol + 0.002025232 Triglucosyl-1,2 diisotetradecanoylglycerol + 0.004234392 Triglucosyl-1,2 dimyristoylglycerol + 0.017602539 Triglucosyl-1,2 dipalmitoylglycerol + 0.006122183 Triglucosyl-1,2 distearoylglycerol
Not balanced or not checked.

The same reaction in each source database:
- ModelSEED rxn13568 (Lipid composition reaction (B. subtilis)): 0.011518759 Phosphatidylglycerol ditetradecanoyl + 0.046649052 Phosphatidylglycerol dihexadecanoyl + 0.015858252 Phosphatidylglycerol dioctadecanoyl + 0.017602539 Triglucosyl-1,2 dipalmitoylglycerol + 0.004234392 Triglucosyl-1,2 dimyristoylglycerol + 0.006122183 Triglucosyl-1,2 distearoylglycerol + 0.013073053 Triglucosyl-1,2 diisoheptadecanoylglycerol + 0.030722079 Triglucosyl-1,2 dianteisoheptadecanoylglycerol + 0.002025232 Triglucosyl-1,2 diisotetradecanoylglycerol + 0.034562339 Triglucosyl-1,2 diisopentadecanoylglycerol + 0.058553858 Triglucosyl-1,2 dianteisopentadecanoylglycerol + 0.008191881 Triglucosyl-1,2 diisohexadecanoylglycerol + 0.034238949 Diisoheptadecanoylphosphatidylglycerol + 0.080483763 Dianteisoheptadecanoylphosphatidylglycerol + 0.005509762 Diisotetradecanoylphosphatidylglycerol + 0.092752382 Diisopentadecanoylphosphatidylglycerol + 0.157167689 Dianteisopentadecanoylphosphatidylglycerol + 0.021707574 Diisohexadecanoylphosphatidylglycerol + 0.029246611 Diglucosyl-1,2 dipalmitoylglycerol + 0.007108523 Diglucosyl-1,2 dimyristoylglycerol + 0.010083714 Diglucosyl-1,2 distearoylglycerol + 0.021626727 Diglucosyl-1,2 diisoheptadecanoylglycerol + 0.050832914 Diglucosyl-1,2 dianteisoheptadecanoylglycerol + 0.003399641 Diglucosyl-1,2 diisotetradecanoylglycerol + 0.057704958 Diglucosyl-1,2 diisopentadecanoylglycerol + 0.097785144 Diglucosyl-1,2 dianteisopentadecanoylglycerol + 0.013612711 Diglucosyl-1,2 diisohexadecanoylglycerol + 0.02261711 Monoglucosyl-1,2 dipalmitoylglycerol + 0.005578483 Monoglucosyl-1,2 dimyristoylglycerol + 0.007694668 Monoglucosyl-1,2 distearoylglycerol + 0.016606092 Monoglucosyl-1,2 diisoheptadecanoylglycerol + 0.039029168 Monoglucosyl-1,2 dianteisoheptadecanoylglycerol + 0.00266797 Monoglucosyl-1,2 diisotetradecanoylglycerol + 0.044951253 Monoglucosyl-1,2 diisopentadecanoylglycerol + 0.076158417 Monoglucosyl-1,2 dianteisopentadecanoylglycerol + 0.010526355 Monoglucosyl-1,2 diisohexadecanoylglycerol + 0.005750284 Palmitoyllysylphophatidylglycerol + 0.001401493 Myristoyllysylphophatidylglycerol + 0.001976117 Stearoyllysylphophatidylglycerol + 0.004244498 Isoheptadecanoyllysylphophatidylglycerol + 0.00997457 Anteisoheptadecanoyllysylphophatidylglycerol + 0.000670226 Isotetradecanoyllysylphophatidylglycerol + 0.011361106 Isopentadecanoyllysylphophatidylglycerol + 0.019247787 Anteisopentadecanoyllysylphophatidylglycerol + 0.002676055 Isohexadecanoyllysylphophatidylglycerol + 0.001208065 Palmitoylcardiolipin (B. subtilis) + 0.000299945 Myristoylcardiolipin (B. subtilis) + 0.000408685 Stearoylcardiolipin (B. subtilis) + 0.00088427 Isoheptadecanoylcardiolipin (B. subtilis) + 0.002077783 Anteisoheptadecanoylcardiolipin (B. subtilis) + 0.002409258 Isopentadecanoylcardiolipin (B. subtilis) + 0.004080781 Anteisopentadecanoylcardiolipin (B. subtilis) + 0.000562093 Isohexadecanoylcardiolipin (B. subtilis) = Lipid composition of B. subtilis
